MNXR153207: Cold lipid A transport via vector (periplasm to extracellular)

Reaction: Cold adapted KDO(2)-lipid (A) (MNXM738728) [side 1] = Cold adapted KDO(2)-lipid (A) (MNXM738728) [side 2]
Mass and charge balanced. Transport between compartments.
Compounds:
- Cold adapted KDO(2)-lipid (A) (MNXM738728; biggM:lipa_cold), C114H204N2O39P2, charge -4, SMILES CCCCCCC=CCCCCCCCC(=O)OC(CCCCCCCCCCC)CC(=O)NC1C(OCC2OC(OP(=O)([O-])O)C(NC(=O)CC(O)CCCCCCCCCCC)C(OC(=O)CC(O)CCCCCCCCCCC)C2O)OC(COC2(C(=O)[O-])CC(OC3(C(=O)[O-])CC(O)C(O)C(C(O)CO)O3)C(O)C(C(O)CO)O2)C(OP(=O)([O-])O)C1OC(=O)CC(CCCCCCCCCCC)OC(=O)CCCCCCCCCCCCC

The same reaction in each source database:
- BiGG CLIPAtex (Cold lipid A transport via vector (periplasm to extracellular)): Cold adapted KDO(2)-lipid (A) [extracellular] = Cold adapted KDO(2)-lipid (A) [periplasm]
- BiGG EX_lipa_cold_e (Cold adapted KDO(2)-lipid (A) exchange): Cold adapted KDO(2)-lipid (A) [model boundary] = Cold adapted KDO(2)-lipid (A) [extracellular]
